Organism: Homo sapiens
Source: UniProt tissue, tissue

Members (4):
- AKAP17A, CLEC18A, MSTO1, SIKE1

Category: All cell lines tested